EC 1.11.1.6: catalase (BRENDA) (part 3 of 14)
Reaction: 2 H2O2

Natural substrates and products (continued):
- H2O2; comment, then products: three isoenzymes, Cat-1, Cat-2 and Cat-3 O2 + H2O; Zea mays [Chandlee 1983]

Substrates and products:
- 2 enzymes TvC-I and TvC-II do not show peroxidase ctivity; Trigonopsis variabilis [Monti 2003]
- BNC does not show any peroxidatic activity with 4-aminoantipyrine or pyrogallol as substrate; Bacillus sp. (in: Bacteria), Bacillus sp. (in: Bacteria) N2a [Wang 2008]
- enzyme also shows alkaline peroxidase activity, which is much lower than the catalase activity, no peroxidase activity with 3-aminophenol, 2,4,6-trichlorophenol, and 3-nitrophenol; Bacillus sp. (in: Bacteria), Bacillus sp. (in: Bacteria) 13 [Ogawa 2004]
- enzyme is easiliy reduced by dithionite, no peroxidase activity with o-dianisidine and 2,2'-azino-bis(3-ethylbenzothiazoline-6-sulfonic acid); Thermus brockianus [Thompson 2003]
- no detectable peroxidase activity; Rhodospirillum rubrum, Rhodospirillum rubrum S1 [Kang 2006]
- no substrate: o-phenylenediamine. The purified catalase is not reduced by sodium dithionite; Acinetobacter sp. YS0810 [Fu 2014]
- the enzyme contains a unique tetra-lysine motif at the C-terminus which probably is required for interaction with protein KapA; Helicobacter pylori [Harris 2003]
- the enzyme does not interact with Brij 35 micelles, enzyme exhibits superactivity in the reverse micells formed by 0.1 M Brij 30 in heptane, isooctane, and dodecane, but not in decaline; Bos taurus [Gebicka 2004]
- 1-H-pyrrol-2-carbohydrazide -> ? (analysis of association and dissociation rate constants); Mycobacterium tuberculosis [Zhao 2007]
- 2 H2O2 -> 2 H2O + O2; Ureibacillus thermosphaericus, Ureibacillus thermosphaericus FZSF03, Pigmentiphaga sp. DL-8 [Jia 2017, Dong 2015]
- 2 H2O2 -> H2O + O2; Bacillus subtilis, Bacillus subtilis 168 [Yu 2016]
- 2 H2O2 -> O2 + 2 H2O; Penaeus vannamei, Escherichia coli, Vibrio vulnificus, Vibrio vulnificus ATCC 43382, Acinetobacter sp. YS0810, Geobacillus sp. B1, Thermoascus aurantiacus, Thermoascus aurantiacus IF0 9862, Jatropha curcas [Trasvina-Arenas 2013, Kamat 2011, Pei 2017, Fu 2014, Jia 2016, Wang 1998, Soares 2016]
- 2 H2O2 -> O2 + 2 H2O (via Compound I and Compound II intermediates); Mycothermus thermophilus, Mycothermus thermophilus ATCC 16454 [Yuzugullu 2013]
- 2 H2O2 <=> O2 + 2 H2O; Oryza sativa [Mondal 2008]
- 2,2'-azinobis(3-ethylbenzothiazoline-6-sulfonic acid) + H2O2 -> ? + H2O; Penicillium simplicissimum, Penicillium simplicissimum CBS 170.90 [Fraaije 1996]
- 2,2'-azinobis(3-ethylbenzothiazoline-6-sulfonic acid) + H2O2 -> ? + H2O (only isoenzyme I has peroxidase activity); Cytobacillus firmus, Cytobacillus firmus OF4 [Hicks 1995]
- 2,6-dimethoxyphenol + H2O2 -> ? + H2O; Penicillium simplicissimum, Penicillium simplicissimum CBS 170.90 [Fraaije 1996]
- 3,3'-diaminobenzidine + H2O2 -> ? + H2O; Penicillium simplicissimum, Penicillium simplicissimum CBS 170.90, Halobacterium salinarum, Rhodobacter capsulatus [Fraaije 1996, Brown-Petersen 1993, Hochman 1987]
- 3,3'-diaminobenzidine + H2O2 -> ? + H2O (isoform Cat-2); Neurospora crassa [Peraza 2002]
- 3,3'-dimethoxybenzidine + H2O2 -> ? + H2O; Penicillium simplicissimum, Penicillium simplicissimum CBS 170.90 [Fraaije 1996]
- 4-aminoantipyrine + H2O2 -> ? + H2O; Halobacterium salinarum [Brown-Petersen 1993]
- ascorbate + H2O2 -> ? + H2O; Halobacterium salinarum, Escherichia coli, Rhodobacter capsulatus, Micrococcus luteus, Rhodospirillum rubrum [Brown-Petersen 1993, Nadler 1986]
- ascorbate + H2O2 -> ? + H2O (isoform Cat-2); Neurospora crassa [Peraza 2002]
- benzoic hydrazide -> ? (analysis of association and dissociation rate constants); Mycobacterium tuberculosis [Zhao 2007]
- beta-(3,4-dihydroxyphenyl)-L-alanine + H2O2 -> ? + H2O; Candida tropicalis [Yamada 1982]
- beta-(3,4-dihydroxyphenyl)-L-alanine + H2O2 -> ? + H2O (low activity); Kloeckera sp., Kloeckera sp. 2201 [Mozaffar 1986]
- catechol + H2O2 -> ? + H2O; Zavarzinia compransoris [Nies 1982]
- ethanol + H2O2 -> acetaldehyde + ?; Homo sapiens [Aebi 1984, Aebi 1983]
- ethanol + H2O2 -> acetaldehyde + ? (no peroxidase activity); Bos taurus [Sichak 1986]
- ethyl hydrogen peroxide + ethanol -> acetaldehyde + ?; Micrococcus luteus, Equus caballus [Schonbaum 1976]
- ethyl hydrogen peroxide + methanol -> acetaldehyde + ?; Micrococcus luteus, Equus caballus [Schonbaum 1976]
- ethyl hydrogen peroxide + nitrite -> acetaldehyde + ?; Micrococcus luteus, Equus caballus [Schonbaum 1976]
- formic acid + H2O2 -> ?; Homo sapiens [Aebi 1983]
- furoic hydrazide -> ? (analysis of association and dissociation rate constants); Mycobacterium tuberculosis [Zhao 2007]
- H2O -> O2 + H2O; Rhodospirillum rubrum [Lee 2007]
- H2O2 + 2-aminophenol -> ?; Bacillus sp. (in: Bacteria), Bacillus sp. (in: Bacteria) 13 [Ogawa 2004]
- H2O2 + 3-chlorophenol -> ?; Bacillus sp. (in: Bacteria), Bacillus sp. (in: Bacteria) 13 [Ogawa 2004]
- H2O2 + 4-chlorophenol -> ?; Bacillus sp. (in: Bacteria), Bacillus sp. (in: Bacteria) 13 [Ogawa 2004]
- H2O2 + 4-nitrophenol -> ?; Bacillus sp. (in: Bacteria) [Ogawa 2004]
- H2O2 + dimethylaniline -> ? (low activity); Bacillus sp. (in: Bacteria) [Ogawa 2004]
- H2O2 + methanol -> formaldehyde + H2O (peroxidase activity); Mycobacterium sp., Mycobacterium sp. DSM 3803 / JC1, Mycobacterium sp. JC1 DSM 3803 [Ro 2003]
- H2O2 + o-dianisidine -> ? + H2O (peroxidase activity); Mycobacterium sp., Mycobacterium sp. DSM 3803 / JC1, Mycobacterium sp. JC1 DSM 3803 [Ro 2003]
- H2O2 + phenol -> ?; Bacillus sp. (in: Bacteria) [Ogawa 2004]
- H2O2 + propyl gallate -> ? (best peroxidase substrate); Bacillus sp. (in: Bacteria) [Ogawa 2004]
- H2O2 + pyrocatechol -> ?; Bacillus sp. (in: Bacteria) [Ogawa 2004]
- H2O2 -> O2 + H2O; Penicillium cyclopium, Penicillium cyclopium 1, Talaromyces piceae, Talaromyces piceae F-648, Thermus brockianus, Xanthomonas campestris, Trigonopsis variabilis, Helicobacter pylori, Helicobacter pylori Taiwanese TW-34, Mus musculus, Homo sapiens, Enterococcus faecalis, Klebsiella pneumoniae, Klebsiella pneumoniae IFO 14940, Helianthus annuus, Frankia sp. R43, Paracoccidioides brasiliensis, Paracoccidioides brasiliensis Pb01 ATCC -MYA-826, Rattus norvegicus, Mus musculus BALB/c, Rhodospirillum rubrum, Rhodospirillum rubrum S1, Haloarcula marismortui, Brassica oleracea var. gongylodes, Mycothermus thermophilus, Escherichia coli, Bacillus subtilis, Bacillus subtilis KatA, Haliotis discus discus, Bos taurus, Petroselinum crispum, Anopheles gambiae, Metallosphaera hakonensis, Solanum lycopersicum, Margaritifera margaritifera, Bacillus sp. (in: Bacteria), Bacillus sp. (in: Bacteria) N2a, Stenotrophomonas maltophilia, Stenotrophomonas maltophilia WZ2, Gallus gallus, Brassica oleracea, Ruegeria pomeroyi DSS-3, Crassostrea gigas, Cyprinus carpio, Pteris vittata, Pteris ensiformis, Chlamydomonas reinhardtii, Azotobacter chroococcum, Oceanobacillus oncorhynchi, Zea mays, Serratia marcescens, Serratia marcescens SYBC08, Paracoccidioides brasiliensis ATCC MYA-826, Gluconobacter oxydans [Fiedurek 2003, Eremin 2004, Thompson 2003, Chauvatcharin 2003, Monti 2003, Wu 2004, Harris 2003, Hoeflich 2003, Frankenberg 2002, Mizobuchi 2003, Bailly 2004, Tavares 2003, Moreira 2004, Ahmad 2005a, Avti 2005, Kang 2006, Ten-I 2007, Tayefi-Nasrabadi 2008a, Sutay Kocabas 2008, Moore 2008a, Shi 2008, Ekanayake 2008, Ozyilmaz 2007, Moore 2008b, Oztuerk 2007]
- H2O2 -> O2 + H2O; further papers [DeJong 2007, Shi 2007, Ebara 2008, Tyburski 2009, Eremin 2008, Fernandez 2009, Wang 2008, Azevedo-Martins 2008, Lue 2009, Altinordulu 2009, Perez-Rivero 2008, Chagas 2008, Tayefi-Nasrabadi 2008b, Luepertz 2008, Jeoung 2007, Alptekin 2009, Petit 2009, Coe 2008, Liu 2008, Kampkoetter 2008, David 2008, Kertulis-Tartar 2009, Shao 2008, Krallish 2009, Pasquali 2008]
- H2O2 -> O2 + H2O; further papers [Calandrelli 2008, Boehmer 2011, Cordeiro 2011, Zeng 2011, Chagas 2010, Yamaguchi 2011, Alptekin 2010]
- H2O2 -> O2 + H2O (catalase activity); Mycobacterium sp., Mycobacterium sp. DSM 3803 / JC1, Mycobacterium sp. JC1 DSM 3803 [Ro 2003]
- H2O2 -> O2 + H2O (with pyrogallol as electron donor); Pyrobaculum calidifontis, Pyrobaculum calidifontis VA1 [Amo 2002]
- H2O2 three isoenzymes, Cat-1, Cat-2 and Cat-3; products: O2 + H2O; Zea mays [Chandlee 1983]
- isonicotinic hydrazide -> ? (antituberculosis drug, bactericidal function neeeds activation by bifunctional catalase-peroxidase KatG to produce an acyl-NAD adduct. Substrate binds with high affinity to a small portion of ferric enzyme in a six-coordinate heme iron form); Mycobacterium tuberculosis [Zhao 2007]
- methanol + H2O2 -> formaldehyde + ?; Homo sapiens [Aebi 1984, Aebi 1983]
- methanol + H2O2 -> formaldehyde + ? (only in the presence of glucose and glucose oxidase); Kloeckera sp., Kloeckera sp. 2201 [Mozaffar 1986]
- methyl hydrogen peroxide -> formaldehyde + ?; Aspergillus niger [Kikuchi-Torii 1982]
- NADH + H2O2 -> NAD+ + H2O; Halobacterium salinarum [Brown-Petersen 1993]
- NADPH + H2O2 -> NADP+ + H2O; Halobacterium salinarum [Brown-Petersen 1993]
- nicotinic hydrazide -> ? (analysis of association and dissociation rate constants); Mycobacterium tuberculosis [Zhao 2007]
- o-dianisidine + H2O2 -> ? + H2O; Halobacterium salinarum, Rhodobacter capsulatus [Brown-Petersen 1993, Hochman 1987]
- o-dianisidine + H2O2 -> ? + H2O (isoform Cat-2); Neurospora crassa [Peraza 2002]
- o-dianisidine + H2O2 -> ? + H2O (peroxidatic activity); Escherichia coli [Claiborne 1979]
- o-methoxyphenol + H2O2 -> ? + H2O (i.e. guaiacol); Neurospora crassa, Penicillium simplicissimum, Penicillium simplicissimum CBS 170.90, Cytobacillus firmus, Cytobacillus firmus OF4, Zavarzinia compransoris [Peraza 2002, Fraaije 1996, Hicks 1995, Nies 1982]
- o-methoxyphenol + H2O2 -> ? + H2O (isoform Cat-2); Neurospora crassa [Peraza 2002]
- o-methoxyphenol + H2O2 -> ? + H2O (only isoenzyme I has peroxidase activity); Cytobacillus firmus, Cytobacillus firmus OF4 [Hicks 1995]
- picolinic hydrazide -> ? (analysis of association and dissociation rate constants); Mycobacterium tuberculosis [Zhao 2007]
- pyrogallol + H2O2 -> ? + H2O; Rhodobacter capsulatus, Zavarzinia compransoris [Hochman 1987, Nies 1982]
- reduced cytochrome c + H2O2 -> oxidized cytochrome c + H2O; Halobacterium salinarum [Brown-Petersen 1993]

Cofactors:
- no protoheme IX; Thermus brockianus [Thompson 2003]
- protein displays absorption maxima at 280 nm, 405 nm and 588 nm; Thermoascus aurantiacus [Wang 1998]
- the enzyme contains a NADPH-binding site with His184, Arg193, Val292 and Lys295; Psychrobacter piscatorii [Kimoto 2012]
- the heme component is cis-hydroxychlorin gamma-spirolactone; Mycothermus thermophilus [Yuzugullu 2013]
- heme; Aspergillus nidulans, Methanobrevibacter arboriphilus, Beta vulgaris var. cicla, Escherichia coli, Rhodobacter capsulatus, Micrococcus luteus, Bos taurus, Homo sapiens, Capra capra, Lens culinaris, Rhodospirillum rubrum, Aliivibrio salmonicida LFI1238, Proteus mirabilis, Mycothermus thermophilus, Solanum lycopersicum, Stenotrophomonas maltophilia, Gallus gallus, Paracoccidioides brasiliensis, Listeria monocytogenes, Zea mays, Serratia marcescens, Bacillus anthracis, Paracoccus denitrificans, Oryza sativa, Bifidobacterium asteroides, Ureibacillus thermosphaericus [Peraza 2002, Shima 2001, Dincer 2001, Nadler 1986, Sichak 1986, Aebi 1984, Aebi 1983, Miyahara 1978, Schiefer 1976, Varnado 2004, Kang 2006, Riise 2007, Sutay Kocabas 2008, Lee 2007, Tyburski 2009, Azevedo-Martins 2008, Lue 2009, Altinordulu 2009, Chagas 2008, Boehmer 2011, Azizoglu 2010, Cordeiro 2011, Zeng 2011, Alptekin 2010, Rahi 2011]
- heme; further papers [Hilbers 2013, Ray 2012, Hayashi 2013, Jia 2017]
- heme (0.78 protoheme per tetramer); Halobacterium salinarum [Brown-Peterson 1995]
- heme (1-1.2 protoheme IX per tetramer); Rhodobacter capsulatus [Hochman 1987]
- heme (1.43 hemes per tetramer); Halobacterium salinarum [Brown-Petersen 1993]
- heme (2.07 molecules protoheme IX per tetramer); Escherichia coli [Claiborne 1979]
- heme (CAT-1 tetramer includes 3450 water molecules and four heme groups); Neurospora crassa [Dominguez 2010]
- heme (Cat is a heme b-containing protein); Gluconobacter oxydans [Yamaguchi 2011]
- heme (EsCAT contains a proximal heme-ligand signature motif, 350RLFSYNDTH358. Each monomer contains a single heme); Eriocheir sinensis [Wang 2013]
- heme (UV/visible spectrum shows a Soret peak at 407 nm); Vibrio vulnificus [Pei 2017]
- heme (all isoforms have chlorine instead of ferro-protoheme IX at the active site); Neurospora crassa [Peraza 2002]
- heme (binding sites of the distal region of heme with Val106, Thr128 and Phe143, and proximal sites of heme with Tyr348 and Arg355 are well conserved); Psychrobacter piscatorii [Kimoto 2012]
- heme (contains 1 heme per homodimer); Oceanobacillus oncorhynchi [Calandrelli 2008]
- heme (deduced from sequence); Haliotis discus discus [Ekanayake 2008]
- heme (dependent on, contains 1 protoheme IX group per KatA 54 kDa polypeptide); Enterococcus faecalis [Frankenberg 2002]
- heme (ferric chlorine); Neurospora crassa [Jacob 1979b]
- heme (ferric heme); Neurospora crassa [Jacob 1979a]
- heme (ferro-hemoprotein); Aspergillus nidulans, Methanosarcina barkeri [Calera 2000, Shima 1999]

References:
[Peraza 2002] Peraza, L.; Hansberg, W. Neurospora crassa catalases, singlet oxygen and cell differentiation (2002), Biol. Chem., 383, 569-575.
[Shima 2001] Shima, S.; Sordel-Klippert, M.; Brioukhanov, A.; Netruspv, A.; Lindner, D.; Thauer, R.K. Characterization of a heme-dependent catalase from Methanobrevibacter arboriphilus (2001), Appl. Environ. Microbiol., 67, 3041-3045.
[Dincer 2001] Dincer, A.; Aydemir, T. Purification and characterization of catalase from chard (Beta vulgaris var. cicla) (2001), J. Enzyme Inhib., 16, 165-175.
[Calera 2000] Calera, J.A.; Sanchez-Weatherby, J.; Lopez-Medrano, R.; Leal, F. Distinctive properties of the catalase B of Aspergillus nidulans (2000), FEBS Lett., 475, 117-120.
[Shima 1999] Shima, S.; Netrusov, A.; Sordel, M.; Wicke, M.; Hartmann, G.C.; Thauer, R.K. Purification, characterization, and primary structure of a monofunctional catalase from Methanosarcina barkeri (1999), Arch. Microbiol., 171, 317-323.
[Fraaije 1996] Fraaije, M.W.; Roubroeks, H.P.; Hagen, W.R.; Van Berkel, W.J. Purification and characterization of an intracellular catalase-peroxidase from Penicillium simplicissimum (1996), Eur. J. Biochem., 235, 192-198.
[Brown-Peterson 1995] Brown-Peterson, N.J.; Salin, M.L. Purification and characterization of a mesohalic catalase from the halophilic bacterium Halobacterium halobium (1995), J. Bacteriol., 177, 378-384.
[Hicks 1995] Hicks, D.B. Purification of three catalase isoenzymes from facultatively alkaliphilic Bacillus firmus OF4 (1995), Biochim. Biophys. Acta, 1229, 347-355.
[Brown-Petersen 1993] Brown-Petersen, N.J.; Salin, M.L. Purification of a catalase-peroxidase from Halobacterium halobium: Characterization of some unique properties of the halophilic enzyme (1993), J. Bacteriol., 175, 4197-4202.
[Hochman 1987] Hochman, A.; Shemesh, A. Purification and characterization of a catalase-peroxidase from the photosynthetic bacterium Rhodopseudomonas capsulata (1987), J. Biol. Chem., 262, 6871-6876.
[Mozaffar 1986] Mozaffar, S.; Ueda, M.; Kitatsuji, K.; Shimizu, S.; Osumi, M.; Tanaka, A. Properties of catalase purified from a methanol-grown yeast, Kloeckera sp. 2201 (1986), Eur. J. Biochem., 155, 527-531.
[Nadler 1986] Nadler, V.; Goldberg, I.; Hochman, A. Comparative study of bacterial catalases (1986), Biochim. Biophys. Acta, 882, 234-241.
[Sichak 1986] Sichak, S.P.; Dounce, A.L. Analysis of the peroxidatic mode of action of catalase (1986), Arch. Biochem. Biophys., 249, 286-295.
[Aebi 1984] Aebi, H.E. Catalase in vitro (1984), Methods Enzymol., 105, 121-126.
[Aebi 1983] Aebi, H.E. Catalase. Hydrogen-peroxide:hydrogen-peroxide oxidoreductase E.C. 1.11.1.6 (1983), Methods Enzym. Anal. , 3rd Ed. (Bergmeyer, H. U. , ed. ), 3, 373-386.
[Chandlee 1983] Chandlee, J.M.; Tsaftaris, A.S.; Scandalios, J.G. Purification and partial characterization of three genetically defined catalases of maize (1983), Plant Sci. Lett., 29, 117-131.
[Kikuchi-Torii 1982] Kikuchi-Torii, K.; Hayashi, S.; Nakamoto, H. Properties of Aspergillus niger catalase (1982), J. Biochem., 92, 1449-1456.
[Yamada 1982] Yamada, T.; Tanaka, A.; Fukui, S. Properties of catalase purified from whole cells and peroxisomes of n-alkane-grown Candida tropicalis (1982), Eur. J. Biochem., 125, 517-521.
[Nies 1982] Nies, D.; Schlegel, H.G. Catalase form Comamonas compransoris (1982), J. Gen. Appl. Microbiol., 28, 311-319.
[Claiborne 1979] Claiborne, A.; Fridovich, I. Purification of the o-dianisidine peroxidase from Escherichia coli B: Physicochemical characterization and analysis of its dual catalatic and peroxidatic activities (1979), J. Biol. Chem., 254, 4245-4252.
[Jacob 1979a] Jacob, G.S.; Orme-Johnson, W.H. Catalase of Neurospora crassa. 1. Induction, purification, and physical properties (1979), Biochemistry, 18, 2967-2974.
[Jacob 1979b] Jacob, G.S.; Orme-Johnson, W.H. Catalase of Neurospora crassa. 2. Electron paramagnetic resonance and chemical properties of the prosthetic group (1979), Biochemistry, 18, 2975-2980.
[Miyahara 1978] Miyahara, T.; Takeda, A.; Hachimori, A.; Samejima, T. On the heterogeneity of catalase from goat liver. Purification and characterization (1978), J. Biochem., 84, 1267-1276.
[Schiefer 1976] Schiefer, S.; Teifel, W.; Kindl, H. Plant microbody proteins, I. Purification and characterization of catalase from leaves of Lens culinaris (1976), Hoppe-Seyler's Z. Physiol. Chem., 357, 163-175.
[Schonbaum 1976] Schonbaum, G.R.; Chance, B. Catalase (1976), The Enzymes, 3rd Ed. (Boyer, P. D. , ed. ), 13, 363-408.
[Fiedurek 2003] Fiedurek, J.; Gromada, A.; Slomka, A.; Kornilowicz-Kowalska, T.; Kurek, E.; Melke, J. Catalase activity in arctic microfungi grown at different temperatures (2003), Acta Biol. Hung., 54, 105-112.
[Eremin 2004] Eremin, A.N.; Makarenko, M.V.; Drozhdenyuk, A.P.; Moroz, I.V.; Mikhailova, R.V. Precipitated, coprecipitated, and carbon-mineral sorbents for isolation of extracellular catalase from Penicillium piceum F-648 (2004), Appl. Biochem. Microbiol., 40, 433-440.
[Varnado 2004] Varnado, C.L.; Hertwig, K.M.; Thomas, R.; Roberts, J.K.; Goodwin, D.C. Properties of a novel periplasmic catalase-peroxidase from Escherichia coli O157:H7 (2004), Arch. Biochem. Biophys., 421, 166-174.
[Ogawa 2004] Ogawa, J.; Sulistyaningdyah, W.T.; Li, Q.S.; Tanaka, H.; Xie, S.X.; Kano, K.; Ikeda, T.; Shimizu, S. Two extracellular proteins with alkaline peroxidase activity, a novel cytochrome c and a catalase-peroxidase, from Bacillus sp. No.13 (2004), Biochim. Biophys. Acta, 1699, 65-75.
[Thompson 2003] Thompson, V.S.; Schaller, K.D.; Apel, W.A. Purification and characterization of a novel thermo-alkali-stable catalase from Thermus brockianus (2003), Biotechnol. Prog., 19, 1292-1299.
[Chauvatcharin 2003] Chauvatcharin, N.; Vattanaviboon, P.; Switala, J.; Loewen, P.C.; Mongkolsuk, S. Cloning and characterization of katA, encoding the major monofunctional catalase from Xanthomonas campestris pv. phaseoli and characterization of the encoded catalase KatA (2003), Curr. Microbiol., 46, 83-87.
[Monti 2003] Monti, D.; Baldaro, E.; Riva, S. Separation and characterization of two catalase activities isolated from the yeast Trigonopsis variabilis (2003), Enzyme Microb. Technol., 32, 596-605.
[Wu 2004] Wu, S.C.; Huang, H.; Lin, C.C. Expression and functional characterization of Helicobacter pylori catalase from baculovirus-infected insect cells (2004), Enzyme Microb. Technol., 35, 482-487.
[Ro 2003] Ro, Y.T.; Lee, H.I.; Kim, E.J.; Koo, J.H.; Kim, E.; Kim, Y.M. Purification, characterization, and physiological response of a catalase-peroxidase in Mycobacterium sp. strain JC1 DSM 3803 grown on methanol (2003), FEMS Microbiol. Lett., 226, 397-403.
[Harris 2003] Harris, A.G.; Hazell, S.L. Localisation of Helicobacter pylori catalase in both the periplasm and cytoplasm, and its dependence on the twin-arginine target protein, KapA, for activity (2003), FEMS Microbiol. Lett., 229, 283-289.
[Hoeflich 2003] Hoeflich, A.; Fettscher, O.; Preta, G.; Lahm, H.; Kolb, H.J.; Wolf, E.; Weber, M.M. Increased activity of catalase in tumor cells overexpressing IGFBP-2 (2003), Horm. Metab. Res., 35, 816-821.
[Amo 2002] Amo, T.; Atomi, H.; Imanaka, T. Unique presence of a manganese catalase in a hyperthermophilic archaeon, Pyrobaculum calidifontis VA1 (2002), J. Bacteriol., 184, 3305-3312.
[Frankenberg 2002] Frankenberg, L.; Brugna, M.; Hederstedt, L. Enterococcus faecalis heme-dependent catalase (2002), J. Bacteriol., 184, 6351-6356.
[Mizobuchi 2003] Mizobuchi, N.; Yokoigawa, K.; Harumoto, T.; Fujisawa, H.; Takagi, Y. Catalase is the bacteria-derived detoxifying substance against Paramecia-killing toxin in wheat grass powder infusion (2003), J. Eukaryot. Microbiol., 50, 299-303.
[Bailly 2004] Bailly, C.; Leymarie, J.; Lehner, A.; Rousseau, S.; Come, D.; Corbineau, F. Catalase activity and expression in developing sunflower seeds as related to drying (2004), J. Exp. Bot., 55, 475-483.
[Tavares 2003] Tavares, F.; Bernardo, L.; Sellstedt, A. Identification and expression studies of a catalase and a bifunctional catalase-peroxidase in Frankia strain R43 (2003), Plant Soil, 254, 75-81.
[Moreira 2004] Moreira, S.F.; Bailao, A.M.; Barbosa, M.S.; Jesuino, R.S.; Felipe, M.S.; Pereira, M.; de Almeida Soares, C.M. Monofunctional catalase P of Paracoccidioides brasiliensis: identification, characterization, molecular cloning and expression analysis (2004), Yeast, 21, 173-182.
[Gebicka 2004] Gebicka, L.; Jurgas-Grudzinska, M. Activity and stability of catalase in nonionic micellar and reverse micellar systems (2004), Z. Naturforsch. C, 59, 887-891.
[Ahmad 2005a] Ahmad, M.; Saleem, S.; Abdullah, S.; Ahmad, S.; Ansari, M.A.; Yousef, S.; Hoda, M.N.; Islam, F. Neuroprotective effects of Withania somnifera on 6-hydroxydopamine induced Parkinsonism in rats (2005), Hum. Exp. Toxicol., 24, 137-147.
[Avti 2005] Avti, P.K.; Pathak, C.M.; Kumar, S.; Kaushik, G.; Kaushik, T.; Farooque, A.; Khanduja, K.L.; Sharma, S.C. Low dose gamma-irradiation differentially modulates antioxidant defense in liver and lungs of Balb/c mice (2005), Int. J. Radiat. Biol., 81, 901 - 910.
[Kang 2006] Kang, Y.S.; Lee, D.H.; Yoon, B.J.; Oh, D.C. Purification and characterization of a catalase from photosynthetic bacterium Rhodospirillum rubrum S1 grown under anaerobic conditions (2006), J. Microbiol., 44, 185-191.
[Riise 2007] Riise, E.K.; Lorentzen, M.S.; Helland, R.; Smalas, A.O.; Leiros, H.K.; Willassen, N.P. The first structure of a cold-active catalase from Vibrio salmonicida at 1.96 A reveals structural aspects of cold adaptation (2007), Acta Crystallogr. Sect. D, 63, 135-148.
[Ten-I 2007] Ten-I, T.; Kumasaka, T.; Higuchi, W.; Tanaka, S.; Yoshimatsu, K.; Fujiwara, T.; Sato, T. Expression, purification, crystallization and preliminary X-ray analysis of the Met244Ala variant of catalase-peroxidase (KatG) from the haloarchaeon Haloarcula marismortui (2007), Acta Crystallogr. Sect. F, 63, 940-943.
[Tayefi-Nasrabadi 2008a] Tayefi-Nasrabadi, H. Catalytic properties of three catalases from kohlrabi (Brassica oleracea gongylodes) (2008), Afr. J. Biotechnol., 7, 472-475.
[Sutay Kocabas 2008] Sutay Kocabas, D.; Bakir, U.; Phillips, S.E.; McPherson, M.J.; Ogel, Z.B. Purification, characterization, and identification of a novel bifunctional catalase-phenol oxidase from Scytalidium thermophilum (2008), Appl. Microbiol. Biotechnol., 79, 407-415.
[Zhao 2007] Zhao, X.; Yu, S.; Magliozzo, R.S. Characterization of the binding of isoniazid and analogues to Mycobacterium tuberculosis catalase-peroxidase (2007), Biochemistry, 46, 3161-3170.
[Moore 2008a] Moore, R.L.; Powell, L.J.; Goodwin, D.C. The kinetic properties producing the perfunctory pH profiles of catalase-peroxidases (2008), Biochim. Biophys. Acta, 1784, 900-907.
[Shi 2008] Shi, X.; Feng, M.; Zhao, Y.; Guo, X.; Zhou, P. Overexpression, purification and characterization of a recombinant secretary catalase from Bacillus subtilis (2008), Biotechnol. Lett., 30, 181-186.
[Mondal 2008] Mondal, P.; Ray, M.; Kar, M.; Sabat, S.C. Molecular identification and properties of a light-insensitive rice catalase-B expressed in E. coli (2008), Biotechnol. Lett., 30, 563-568.
[Ekanayake 2008] Ekanayake, P.M.; De Zoysa, M.; Kang, H.S.; Wan, Q.; Jee, Y.; Lee, Y.H.; Kim, S.J.; Lee, J. Cloning, characterization and tissue expression of disk abalone (Haliotis discus discus) catalase (2008), Fish Shellfish Immunol., 24, 267-278.
[Ozyilmaz 2007] Ozyilmaz, G.; Tukel, S.S.; Alptekin, O. Kinetic properties and storage stability of catalase immobilized on to florisil (2007), Indian J. Biochem. Biophys., 44, 38-43.
[Moore 2008b] Moore, R.L.; Cook, C.O.; Williams, R.; Goodwin, D.C. Substitution of strictly conserved Y111 in catalase-peroxidases: Impact of remote interdomain contacts on active site structure and catalytic performance (2008), J. Inorg. Biochem., 102, 1819-1824.
[Lee 2007] Lee, D.H.; Oh, D.C.; Oh, Y.S.; Malinverni, J.C.; Kukor, J.J.; Kahng, H.Y. Cloning and characterization of monofunctional catalase from photosynthetic bacterium Rhodospirillum rubrum S1 (2007), J. Microbiol. Biotechnol., 17, 1460-1468.
[Oztuerk 2007] Oztuerk, L.; Buelbuel, M.; Elmastas, M.; Ciftci, M. Purification and some kinetic properties of catalase from parsley (Petroselinum hortense Hoffm., Apiaceae) leaves (2007), Prep. Biochem. Biotechnol., 37, 229-238.
[DeJong 2007] DeJong, R.J.; Miller, L.M.; Molina-Cruz, A.; Gupta, L.; Kumar, S.; Barillas-Mury, C. Reactive oxygen species detoxification by catalase is a major determinant of fecundity in the mosquito Anopheles gambiae (2007), Proc. Natl. Acad. Sci. USA, 104, 2121-2126.
[Shi 2007] Shi, X.L.; Feng, M.Q.; Shi, J.; Shi, Z.H.; Zhong, J.; Zhou, P. High-level expression and purification of recombinant human catalase in Pichia pastoris (2007), Protein Expr. Purif., 54, 24-29.
[Ebara 2008] Ebara, S.; Shigemori, Y. Alkali-tolerant high-activity catalase from a thermophilic bacterium and its overexpression in Escherichia coli (2008), Protein Expr. Purif., 57, 255-260.
[Tyburski 2009] Tyburski, J.; Dunajska, K.; Mazurek, P.; Piotrowska, B.; Tretyn, A. Exogenous auxin regulates H2O2 metabolism in roots of tomato (Lycopersicon esculentum Mill.) seedlings affecting the expression and activity of CuZn-superoxide dismutase, catalase, and peroxidase (2009), Acta Physiol. Plant., 31, 249-260.
[Eremin 2008] Eremin, A.; Moroz, I.; Mikhailova, R. Use of cadmium hydroxide gel for isolation of extracellular catalases from Penicillium piceum and characterization of purified enzymes (2008), Appl. Biochem. Microbiol., 44, 590-599.
[Fernandez 2009] Fernandez, C.; San Miguel, E.; Fernandez-Briera, A. Superoxide dismutase and catalase: tissue activities and relation with age in the long-lived species Margaritifera margaritifera (2009), Biol. Res., 42, 57-68.
[Wang 2008] Wang, W.; Sun, M.; Liu, W.; Zhang, B. Purification and characterization of a psychrophilic catalase from Antarctic Bacillus (2008), Can. J. Microbiol., 54, 823-828.
[Azevedo-Martins 2008] Azevedo-Martins, A.; Curi, R. Fatty acids decrease catalase activity in human leukaemia cell lines (2008), Cell Biochem. Funct., 26, 87-94.
[Lue 2009] Lue, Z.; Sang, L.; Li, Z.; Min, H. Catalase and superoxide dismutase activities in a Stenotrophomonas maltophilia WZ2 resistant to herbicide pollution (2009), Ecotoxicol. Environ. Saf., 72, 136-143.
[Altinordulu 2009] Altinordulu, S.; Eraslan, G. Effects of some quinolone antibiotics on malondialdehyde levels and catalase activity in chicks (2009), Food Chem. Toxicol., 47, 2821-2823.
[Perez-Rivero 2008] Perez-Rivero, G.; Ruiz-Torres, M.P.; Diez-Marques, M.L.; Canela, A.; Lopez-Novoa, J.M.; Rodriguez-Puyol, M.; Blasco, M.A.; Rodriguez-Puyol, D. Telomerase deficiency promotes oxidative stress by reducing catalase activity (2008), Free Radic. Biol. Med., 45, 1243-1251.
[Chagas 2008] Chagas, R.F.; Bailao, A.M.; Pereira, M.; Winters, M.S.; Smullian, A.G.; Deepe, G.S.; de Almeida Soares, C.M. The catalases of Paracoccidioides brasiliensis are differentially regulated: protein activity and transcript analysis (2008), Fungal Genet. Biol., 45, 1470-1478.
[Tayefi-Nasrabadi 2008b] Tayefi-Nasrabadi, H. Some biochemical properties of catalase from kohlrabi (Brassica oleracea gongylodes) (2008), J. Biol. Sci., 8, 649-653.
[Luepertz 2008] Luepertz, R.; Chovolou, Y.; Kampoetter, A.; Waetjen, W.; Kahl, R. Catalase overexpression impairs TNF-alpha induced NF-kappaB activation and sensitizes MCF-7 cells against TNF-alpha (2008), J. Cell. Biochem., 103, 1497-1511.
[Jeoung 2007] Jeoung, J.H.; Pippig, D.A.; Martins, B.M.; Wagener, N.; Dobbek, H. HTHP: a novel class of hexameric, tyrosine-coordinated heme proteins (2007), J. Mol. Biol., 368, 1122-1131.
[Alptekin 2009] Alptekin, O.; Tuekel, S.; Yildirim, D.; Alagoez, D. Characterization and properties of catalase immobilized onto controlled pore glass and its application in batch and plug-flow type reactors (2009), J. Mol. Catal. B, 58, 124-131.
[Petit 2009] Petit, E.; Courtin, A.; Kloosterboer, H.J.; Rostene, W.; Forgez, P.; Gompel, A. Progestins induce catalase activities in breast cancer cells through PRB isoform: correlation with cell growth inhibition (2009), J. Steroid Biochem. Mol. Biol., 115, 153-160.
[Coe 2008] Coe, E.; Schimmer, A.D. Catalase activity and arsenic sensitivity in acute leukemia (2008), Leuk. Lymphoma, 49, 1976-1981.
[Liu 2008] Liu, D.W.; Chen, Z.W.; Xu, H.Z. Effects of leucine-enkephalin on catalase activity and hydrogen peroxide levels in the haemolymph of the Pacific Oyster (Crassostrea gigas) (2008), Molecules, 13, 864-870.
[Kampkoetter 2008] Kampkoetter, A.; Chovolou, Y.; Kulawik, A.; Roehrdanz, E.; Weber, N.; Proksch, P.; Waetjen, W. Isoflavone daidzein possesses no antioxidant activities in cell-free assays but induces the antioxidant enzyme catalase (2008), Nutr. Res., 28, 620-628.
[David 2008] David, M.; Munaswamy, V.; Halappa, R.; Marigoudar, S. Impact of sodium cyanide on catalase activity in the freshwater exotic carp, Cyprinus carpio (Linnaeus) (2008), Pestic. Biochem. Physiol., 92, 15-18.
[Kertulis-Tartar 2009] Kertulis-Tartar, G.M.; Rathinasabapathi, B.; Ma, L.Q. Characterization of glutathione reductase and catalase in the fronds of two Pteris ferns upon arsenic exposure (2009), Plant Physiol. Biochem., 47, 960-965.
[Shao 2008] Shao, N.; Beck, C.F.; Lemaire, S.D.; Krieger-Liszkay, A. Photosynthetic electron flow affects H2O2 signaling by inactivation of catalase in Chlamydomonas reinhardtii (2008), Planta, 228, 1055-1066.
[Krallish 2009] Krallish, I.; Gonta, S.; Savenkova, L. Effect of iron and aeration on superoxide dismutase and catalase activity of PHB-producing Azotobacter chroococcum (2009), Process Biochem., 44, 369-372.
[Pasquali 2008] Pasquali, M.A.; Gelain, D.P.; Zanotto-Filho, A.; de Souza, L.F.; de Oliveira, R.B.; Klamt, F.; Moreira, J.C. Retinol and retinoic acid modulate catalase activity in Sertoli cells by distinct and gene expression-independent mechanisms (2008), Toxicol. In Vitro, 22, 1177-1183.
[Calandrelli 2008] Calandrelli, V.; Gambacorta, A.; Romano, I.; Carratore, V.; Lama, L. A novel thermo-alkali stable catalase-peroxidase from Oceanobacillus oncorhynchi subsp. incaldaniensis: Purification and characterization (2008), World J. Microbiol. Biotechnol., 24, 2269-2275.
[Boehmer 2011] Boehmer, A.; Jordan, J.; Tsikas, D. High-performance liquid chromatography ultraviolet assay for human erythrocytic catalase activity by measuring glutathione as o-phthalaldehyde derivative (2011), Anal. Biochem., 410, 296-303.
[Azizoglu 2010] Azizoglu, R.O.; Kathariou, S. Temperature-dependent requirement for catalase in aerobic growth of Listeria monocytogenes F2365 (2010), Appl. Environ. Microbiol., 76, 6998-7003.
[Dominguez 2010] Dominguez, L.; Sosa-Peinado, A.; Hansberg, W. Catalase evolved to concentrate H2O2 at its active site (2010), Arch. Biochem. Biophys., 500, 82-91.
[Cordeiro 2011] Cordeiro, F.C.; Santa-Catarina, C.; Silveira, V.; de Souza, S.R. Humic acid effect on catalase activity and the generation of reactive oxygen species in corn (Zea mays) (2011), Biosci. Biotechnol. Biochem., 75, 70-74.
[Zeng 2011] Zeng, H.W.; Cai, Y.J.; Liao, X.R.; Zhang, F.; Zhang, D.B. Production, characterization, cloning and sequence analysis of a monofunctional catalase from Serratia marcescens SYBC08 (2011), J. Basic Microbiol., 51, 205-214.
[Chagas 2010] Chagas, R.F.; Bailao, A.M.; Fernandes, K.F.; Winters, M.S.; Pereira, M.; Soares, C.M. Purification of Paracoccidioides brasiliensis catalase P: subsequent kinetic and stability studies (2010), J. Biochem., 147, 345-351.
[Yamaguchi 2011] Yamaguchi, H.; Sugiyama, K.; Hosoya, M.; Takahashi, S.; Nakayama, T. Gene cloning and biochemical characterization of a catalase from Gluconobacter oxydans (2011), J. Biosci. Bioeng., 111, 522-527.
[Alptekin 2010] Alptekin, O.; Tuekel, S.; Yildirim, D.; Alagoez, D. Immobilization of catalase onto Eupergit C and its characterization (2010), J. Mol. Catal. B, 64, 177-183.
[Yuzugullu 2013] Yuzugullu, Y.; Trinh, C.H.; Fairhurst, L.; Ogel, Z.B.; McPherson, M.J.; Pearson, A.R. Investigating the active centre of the Scytalidium thermophilum catalase (2013), Acta Crystallogr. Sect. D, 69, 369-375.
[Rahi 2011] Rahi, A.; Rehan, M.; Garg, R.; Tripathi, D.; Lynn, A.M.; Bhatnagar, R. Enzymatic characterization of catalase from Bacillus anthracis and prediction of critical residues using information theoretic measure of relative entropy (2011), Biochem. Biophys. Res. Commun., 411, 88-95.
[Hilbers 2013] Hilbers, F.; von der Hocht, I.; Ludwig, B.; Michel, H. True wild type and recombinant wild type cytochrome c oxidase from Paracoccus denitrificans show a 20-fold difference in their catalase activity (2013), Biochim. Biophys. Acta, 1827, 319-327.
[Trasvina-Arenas 2013] Trasvina-Arenas, C.H.; Garcia-Triana, A.; Peregrino-Uriarte, A.B.; Yepiz-Plascencia, G. White shrimp Litopenaeus vannamei catalase: gene structure, expression and activity under hypoxia and reoxygenation (2013), Comp. Biochem. Physiol. B, 164, 44-52.
[Wang 2013] Wang, M.; Wang, L.; Zhou, Z.; Gao, Y.; Wang, L.; Shi, X.; Gai, Y.; Mu, C.; Song, L. The molecular characterization of a catalase from Chinese mitten crab Eriocheir sinensis (2013), Int. J. Immunogenet., 40, 230-240.
[Kimoto 2012] Kimoto, H.; Yoshimune, K.; Matsuyma, H.; Yumoto, I. Characterization of catalase from psychrotolerant Psychrobacter piscatorii T-3 exhibiting high catalase activity (2012), Int. J. Mol. Sci., 13, 1733-1746.
[Ray 2012] Ray, M.; Mishra, P.; Das, P.; Sabat, S.C. Expression and purification of soluble bio-active rice plant catalase-A from recombinant Escherichia coli (2012), J. Biotechnol., 157, 12-19.
[Hayashi 2013] Hayashi, K.; Maekawa, I.; Tanaka, K.; Ijyuin, S.; Shiwa, Y.; Suzuki, I.; Niimura, Y.; Kawasaki, S. Purification and characterization of oxygen-inducible haem catalase from oxygen-tolerant Bifidobacterium asteroides (2013), Microbiology, 159, 89-95.
[Kamat 2011] Kamat, S.S.; Holmes-Hampton, G.P.; Bagaria, A.; Kumaran, D.; Tichy, S.E.; Gheyi, T.; Zheng, X.; Bain, K.; Groshong, C.; Emtage, S.; Sauder, J.M.; Burley, S.K.; Swaminathan, S.; Lindahl, P.A.; Raushel, F.M. The catalase activity of diiron adenine deaminase (2011), Protein Sci., 20, 2080-2094.
[Pei 2017] Pei, J.; Wang, H.; Wu, L.; Xia, S.; Xu, C.; Zheng, B.; Li, T.; Jiang, Y. Biochemical characterization of a catalase from Vibrio vulnificus, a pathogen that causes gastroenteritis (2017), Acta Biochim. Pol., 64, 543-549 .
[Fu 2014] Fu, X.; Wang, W.; Hao, J.; Zhu, X.; Sun, M. Purification and characterization of catalase from marine bacterium Acinetobacter sp. YS0810 (2014), BioMed Res. Int., 2014, 409626 .
[Jia 2016] Jia, X.; Chen, J.; Lin, C.; Lin, X. Cloning, expression, and characterization of a novel thermophilic monofunctional catalase from Geobacillus sp. CHB1 (2016), BioMed Res. Int., 2016, 7535604 .
[Yu 2016] Yu, Z.; Zheng, H.; Zhao, X.; Li, S.; Xu, J.; Song, H. High level extracellular production of a recombinant alkaline catalase in E. coli BL21 under ethanol stress and its application in hydrogen peroxide removal after cotton fabrics bleaching (2016), Biores. Technol., 214, 303-310 .
[Jia 2017] Jia, X.; Lin, X.; Tian, Y.; Chen, J.; You, M. High production, purification, biochemical characterization and gene analysis of a novel catalase from the thermophilic bacterium Ureibacillus thermosphaericus FZSF03 (2017), Int. J. Biol. Macromol., 103, 89-98 .
[Wang 1998] Wang, H.; Tokusige, Y.; Shinoyama, H.; Fujii, T.; Urakami, T. Purification and characterization of a thermostable catalase from culture broth of Thermoascus aurantiacus (1998), J. Ferment. Bioeng., 85, 169-173 .
[Dong 2015] Dong, W.; Hou, Y.; Li, S.; Wang, F.; Zhou, J.; Li, Z.; Wang, Y.; Huang, F.; Fu, L.; Huang, Y.; Cui, Z. Purification, cloning, expression, and biochemical characterization of a monofunctional catalase, KatP, from Pigmentiphaga sp. DL-8 (2015), Protein Expr. Purif., 108, 54-61 .
[Soares 2016] Soares, A.; Oliveira, J.; Gondim, D.; Domingues, D.; Machado, O.; Jacinto, T. Assessment of stress-related enzymes in response to either exogenous salicylic acid or methyl jasmonate in Jatropha curcas L. leaves, an attractive plant to produce biofuel (2016), South Afr. J. Bot., 105, 163-168 .